MNXR135645: geranylgeranyl-diphosphate:geranylgeranyl-diphosphate geranylgeranyltransferase

Reaction: all-trans-phytoene = (2E,6E,10E)-geranylgeranyl diphosphate
Not balanced or not checked.
EC numbers: 2.5.1.-; 2.5.1.32 (15-cis-phytoene synthase)

The same reaction in each source database:
- ModelSEED rxn07706 (geranylgeranyl-diphosphate:geranylgeranyl-diphosphate geranylgeranyltransferase; 15-trans-phytoene synthase; PSY (PHYTOENE SYNTHASE); R07916; geranylgeranyl-diphosphate geranylgeranyltransferase): Geranylgeranyl diphosphate = Phytoene
- ModelSEED rxn31355 (PSY (PHYTOENE SYNTHASE); geranylgeranyl-diphosphate geranylgeranyltransferase; 15-trans-phytoene synthase; PSY (PHYTOENE SYNTHASE); R_R07916_c; geranylgeranyl-diphosphate geranylgeranyltransferase; geranylgeranyl-diphosphate:geranylgeranyl-diphosphate geranylgeranyltransferase): Geranylgeranyl diphosphate = Phytoene
